One subsystem of iSFV_1184, a genome-scale metabolic model of Shigella flexneri 5 str. 8401: 1 reaction and 1 gene.

1. 2-oxo-hept-3-ene-1,7-dioate hydratase, EC 4.2.1.-
   2-Oxohept-3-ene-1,7-dioate + H2O → 2,4-Dihydroxyhept-2-enedioate  (cytosol)
   Genes: hpaH [SFV_4380]

Subsystem: Tyrosine metabolism